Reaction: H2O + XTP + tRNA(Phe) + Poly(U) <-> Phosphate + XDP + tRNA(Phe) + Poly(phenylalanine) (SABIO-RK)

Saccharomyces cerevisiae: enzyme, TEF1 (P02994). Source: Site-directed mutagenesis of yeast eEF1A. Viable mutants with altered nucleotide specificity (PMID 9786872).
  tRNA(Phe) + H2O + Poly(U) + XTP => XDP + Poly(phenylalanine) + Phosphate + tRNA(Phe)
  XTP + Poly(U) + tRNA(Phe) + H2O => tRNA(Phe) + XDP + Phosphate + Poly(phenylalanine)